Reaction: NADH (MNXM10) + a ubiquinone (MNXM731778) = a ubiquinol (MNXM732273) + NAD(+) (MNXM8)
Not balanced or not checked.
Compounds:
- NADH (MNXM10; chebi:57945), C21H27N7O14P2, charge -2, SMILES NC(=O)C1=CN([C@@H]2O[C@H](COP(=O)([O-])OP(=O)([O-])OC[C@H]3O[C@@H](N4C=NC5=C4N=CN=C5N)[C@H](O)[C@@H]3O)[C@@H](O)[C@H]2O)C=CC1
- a ubiquinone (MNXM731778; metacycM:Ubiquinones), C14H17O4*, charge 0, SMILES [*]C/C(C)=C/CC1=C(C)C(=O)C(OC)=C(OC)C1=O
- a ubiquinol (MNXM732273; metacycM:Ubiquinols), C14H19O4*, charge 0, SMILES [*]C/C(C)=C/CC1=C(C)C(O)=C(OC)C(OC)=C1O
- NAD(+) (MNXM8; chebi:57540), C21H26N7O14P2, charge -1, SMILES NC(=O)C1=CC=C[N+]([C@@H]2O[C@H](COP(=O)([O-])OP(=O)([O-])OC[C@H]3O[C@@H](N4C=NC5=C4N=CN=C5N)[C@H](O)[C@@H]3O)[C@@H](O)[C@H]2O)=C1

The same reaction in each source database:
- MetaCyc: a ubiquinone + NADH + H+ => a ubiquinol + NAD+
- ModelSEED: NADH + H+ + Ubiquinones = NAD + Ubiquinols

Names: dihydronicotinamide adenine dinucleotide-coenzyme Q reductase; Complex I dehydrogenase; DPNH-coenzyme Q reductase; DPNH-ubiquinone reductase; NADH coenzyme Q1 reductase; NADH dehydrogenase (ubiquinone); NADH-CoQ oxidoreductase; NADH-CoQ reductase; NADH-Q6 oxidoreductase; NADH-coenzyme Q oxidoreductase; NADH-coenzyme Q reductase; NADH-ubiquinone oxidoreductase; NADH-ubiquinone reductase; NADH-ubiquinone-1 reductase; NADH2 dehydrogenase (ubiquinone); NADH:ubiquinone oxidoreductase; NADH:ubiquinone oxidoreductase complex; NADH:ubiquinone reductase (H+-translocating); NADH:ubiquinone reductase (non-electrogenic); RXN0-5330.c; Type I dehydrogenase; Ubiquinone reductase; coenzyme Q reductase; complex 1 dehydrogenase; complex I (NADH:Q1 oxidoreductase); complex I (electron transport chain); complex I (electron transport); electron transfer complex I; electron transport complex 1; electron transport complex I; reduced nicotinamide adenine dinucleotide-coenzyme Q reductase; type 1 dehydrogenase; ubiquinone reductase; NADH-DEHYDROG-A-RXN.m; RXN0-5330.p; NADH-DEHYDROG-A-RXN.d; NADH-DEHYDROG-A-RXN.w; NADH-DEHYDROG-A-RXN.e; RXN0-5330.n
EC numbers: 1.6.5.-; 1.6.5.3 (Transferred entry: 7.1.1.2); 1.6.5.9 (NADH:ubiquinone reductase (non-electrogenic))
Source identifiers: MetaCyc RXN0-5330, ModelSEED rxn20240, ModelSEED rxn20247, ModelSEED rxn20254, ModelSEED rxn28005, ModelSEED rxn28008, ModelSEED rxn38176, ModelSEED rxn38178
MetaNetX MNXR123249
